# 2,3,5-Trichlorodienelactone
KEGG compound C18242

[Properties]
Formula: C6HCl3O4
Exact mass: 241.8940
Mol weight: 243.42

[Reactions]
Tetrachloro-cis,cis-muconate <=> 2,3,5-Trichlorodienelactone + Hydrochloric acid (R09135, EC 5.5.1.7)
2,3,5-Trichlorodienelactone + H2O <=> 2,3,5-Trichloromaleylacetate (R09136, EC 3.1.1.45)

[Pathways]
Chlorocyclohexane and chlorobenzene degradation (map00361)
Microbial metabolism in diverse environments (map01120)

[Cross-references]
PubChem: 103061424
ChEBI: 19296
